Citric Acid Cycle in Trypanosoma cruzi Dm28c
Subsystem of iIS312_Epimastigote, a genome-scale metabolic model of Trypanosoma cruzi Dm28c. It holds 10 reactions and 12 genes.

- L-Malate + NAD+ ⇌ H+ + NADH + Oxaloacetate in the mitochondria. Malate dehydrogenase  mitochondrial (EC 1.1.1.37, 1.1.1.299), encoded by TCDM_04024.
- Acetyl-CoA + H2O + Oxaloacetate → Citrate + CoA + H+ in the mitochondria. Citrate synthase (EC 2.3.3.16, 2.3.3.1, 2.3.3.3), encoded by TCDM_02367.
- Citrate ⇌ Isocitrate in the mitochondria. Aconitate hydratase (EC 4.2.1.3), encoded by TCDM_02343.
- Isocitrate + NADP+ → 2-Oxoglutarate + CO2 + NADPH in the mitochondria. Isocitrate dehydrogenase  NADP (EC 1.1.1.42), encoded by TCDM_07659.
- 2-Oxoglutarate + H+ + Lipoamide C8H15NOS2 ⇌ CO2 + S Succinyldihydrolipoamide C12H20NO4S2 in the mitochondria. Oxoglutarate dehydrogenase  lipoamide (EC 1.2.4.2), encoded by TCDM_02290 and TCDM_07647.
- CoA + S Succinyldihydrolipoamide C12H20NO4S2 → Dihydrolipoamide C8H17NOS2 + Succinyl-CoA in the mitochondria. Oxoglutarate dehydrogenase  dihydrolipoamide S succinyltransferase (EC 2.3.1.61), encoded by TCDM_06392.
- ATP C10H12N5O13P3 + CoA + Succinate ⇌ ADP C10H12N5O10P2 + Phosphate + Succinyl-CoA in the mitochondria. Succinate  CoA ligase  ADP forming (EC 6.2.1.5), encoded by TCDM_08325.
- Fumarate + H2O ⇌ L-Malate in the mitochondria. Fumarase  mitochondrial (EC 4.2.1.2), encoded by TCDM_06503.
- Fumarate + H+ + NADH → NAD+ + Succinate in the mitochondria. Fumaratereductase,nad,mitochondrion, encoded by TCDM_03631 or TCDM_07892.
- FAD + Succinate ⇌ FADH2 + Fumarate in the mitochondria. Succinate dehydrogenase (EC 1.3.5.1), encoded by TCDM_06962.

Genes: TCDM_04024, TCDM_02343, TCDM_06392, TCDM_08325, TCDM_06503, TCDM_03631, TCDM_07892, TCDM_07659, TCDM_06962, TCDM_02290, TCDM_07647, TCDM_02367